# CTP:3-deoxy-D-glycero-D-galacto-non-2-ulopyranosonate cytidylyltransferase
KEGG reaction R11441

[Equation]
CTP + 3-Deoxy-D-glycero-D-galacto-non-2-ulopyranosonate <=> Diphosphate + CMP-3-deoxy-D-glycero-D-galacto-non-2-ulopyranosonate

[Compounds]
* Diphosphate (C00013, H4P2O7)
* CTP (C00063, C9H16N3O14P3)
* 3-Deoxy-D-glycero-D-galacto-non-2-ulopyranosonate (C20934, C9H16O9)
* CMP-3-deoxy-D-glycero-D-galacto-non-2-ulopyranosonate (C21384, C18H28N3O16P)

[Substrate-product pairs]
* 3-Deoxy-D-glycero-D-galacto-non-2-ulopyranosonate / CMP-3-deoxy-D-glycero-D-galacto-non-2-ulopyranosonate (RC00152)

[Pathways]
* Biosynthesis of various nucleotide sugars (map00541)
* Metabolic pathways (map01100)
* Biosynthesis of nucleotide sugars (map01250)

[Modules]
* CMP-KDN biosynthesis, Man-6P => CMP-KDN (M00954)

[Enzymes]
* 3-deoxy-D-glycero-D-galacto-nonulopyranosonate cytidylyltransferase (EC 2.7.7.92)

[Orthologs]
* N-acylneuraminate/3-deoxy-D-glycero-D-galacto-nononate cytidylyltransferase (CMAS, K21749): human CMAS
* 3-deoxy-D-glycero-D-galacto-nononate cytidylyltransferase (K21750)

[Cross-references]
* RHEA: 49223
